PPP1C-PPP1R (Protein phosphatase 1 whole enzyme)
Signalling relations curated in SPIKE. Organism: Homo sapiens.
(complex composed catalytic and reulatory subunits)

- Complex with members: PPP1CA, PPP1R1A